Organism: Homo sapiens

Regulation collected from pathway and interaction resources:
- CEBPZ (CCAAT/enhancer-binding protein zeta) induces transcription of [this gene product] [ExTRI, NTNU.Curated; PMID 12534345]
- CREBBP (Histone lysine acetyltransferase CREBBP) induces transcription of [this gene product] [TRRUST; PMID 15286705]
- CTCF (Transcriptional repressor CTCF) induces transcription of [this gene product] [ExTRI, NTNU.Curated, PAZAR, DoRothEA confidence D; PMID 21813016]
- CTNNB1 (Catenin beta-1) represses transcription of [this gene product] [TFactS; PMID 14637149]
- DAND5 (DAN domain family member 5) regulates transcription of [this gene product] [PAZAR; PMID 17130157]
- DDIT3 (DNA damage-inducible transcript 3 protein) induces transcription of [this gene product] [ExTRI, NTNU.Curated; PMID 20511722]
- DDIT3 (DDIT3 upstream open reading frame protein) induces transcription of [this gene product] [ExTRI, NTNU.Curated; PMID 20511722]
- DDX5 (Probable ATP-dependent RNA helicase DDX5) induces transcription of [this gene product] [NTNU.Curated; PMID 15660129]
- DLX2 (Homeobox protein DLX-2) represses transcription of [this gene product] [ExTRI, NTNU.Curated; PMID 21897365]
- DMAP1 (DNA methyltransferase 1-associated protein 1) induces transcription of [this gene product] [ExTRI, NTNU.Curated, TRRUST; PMID 24559687]
- DMTF1 (Cyclin-D-binding Myb-like transcription factor 1) induces transcription of [this gene product] [ExTRI, NTNU.Curated; PMID 22039255]
- E2F2 (Transcription factor E2F2) induces transcription of [this gene product] [ExTRI, NTNU.Curated; PMID 17167174]
- E2F7 (Transcription factor E2F7) represses transcription of [this gene product] [ExTRI, NTNU.Curated, ReMap, DoRothEA confidence D; PMID 23096114]
- EAPP (E2F-associated phosphoprotein) regulates transcription of [this gene product] [TRRUST; PMID 21258403]
- EHMT2 (Histone-lysine N-methyltransferase EHMT2) regulates transcription of [this gene product] [TRRUST; PMID 16287849]
- ELK1 (ETS domain-containing protein Elk-1) induces transcription of [this gene product] [ExTRI, NTNU.Curated; PMID 21642427]
- ELL (RNA polymerase II elongation factor ELL) represses transcription of [this gene product] [TRRUST; PMID 15851483]
- ERCC2 (General transcription and DNA repair factor IIH helicase subunit XPD) induces transcription of [this gene product] [TRRUST; PMID 22387547]
- ESRRB (Steroid hormone receptor ERR2) induces transcription of [this gene product] [ExTRI, NTNU.Curated; PMID 18071305]
- ESRRG (Estrogen-related receptor gamma) induces transcription of [this gene product] [ExTRI, NTNU.Curated; PMID 23977052]
- ETV4 (ETS translocation variant 4) induces transcription of [this gene product] [ExTRI, GEREDB, NTNU.Curated, ReMap, DoRothEA confidence D; PMID 9223430]
- ETV6 (Transcription factor ETV6) induces transcription of [this gene product] [SIGNOR, TRRUST, DoRothEA confidence D; PMID 16828711]
- FHL2 (Four and a half LIM domains protein 2) induces transcription of [this gene product] [TRRUST; PMID 21377781]
- FOXA2 (Hepatocyte nuclear factor 3-beta) induces transcription of [this gene product] [ENCODE-proximal, Pavlidis2021; PMID 26093302]
- FOXP3 (Forkhead box protein P3) induces transcription of [this gene product] [TRRUST, DoRothEA confidence D; PMID 19276356]
- FOXQ1 (Forkhead box protein Q1) induces transcription of [this gene product] [ExTRI, NTNU.Curated; PMID 20145154]
- FUBP1 (Far upstream element-binding protein 1) regulates transcription of [this gene product] [TRRUST; PMID 24117486]
- GATA1 (Erythroid transcription factor) induces transcription of [this gene product] [ExTRI, NTNU.Curated; PMID 20495378]
- GFI1B (Zinc finger protein Gfi-1b) represses transcription of [this gene product] [ExTRI, NTNU.Curated; PMID 9566867]
- HDAC2 (Histone deacetylase 2) regulates transcription of [this gene product] [TRRUST; PMID 20190809]
- HDAC4 (Histone deacetylase 4) represses transcription of [this gene product] [TRRUST; PMID 18632985]
- HDAC7 (Histone deacetylase 7) induces transcription of [this gene product] [TRRUST; PMID 20693714]
- HES4 (Transcription factor HES-4) represses transcription of [this gene product] [Pavlidis2021; PMID 25480889]
- HIC1 (Hypermethylated in cancer 1 protein) represses transcription of [this gene product] [ExTRI, NTNU.Curated; PMID 23178572]
- HIPK2 (Homeodomain-interacting protein kinase 2) induces transcription of [this gene product] [TRRUST; PMID 15897882]
- HNF4A (Hepatocyte nuclear factor 4-alpha) induces transcription of [this gene product] [ExTRI, NTNU.Curated, PAZAR, TFe, TRRUST, DoRothEA confidence A; PMID 17885207]
- HOXA10 (Homeobox protein Hox-A10) induces transcription of [this gene product] [ExTRI, NTNU.Curated; PMID 11040212]
- HSF1 (Heat shock factor protein 1) represses transcription of [this gene product] [ExTRI, TRRUST, DoRothEA confidence D; PMID 20622894]
- IRF2 (Interferon regulatory factor 2) induces transcription of [this gene product] [ExTRI, NTNU.Curated; PMID 10321737]
- IRF9 (Interferon regulatory factor 9) induces transcription of [this gene product] [ExTRI, TRRUST, DoRothEA confidence D; PMID 15362048]
- JUNB (Transcription factor JunB) induces transcription of [this gene product] [ARACNe-GTEx, ExTRI, NTNU.Curated, TRRUST, DoRothEA confidence D; PMID 10506225]
- KAT2B (Histone acetyltransferase KAT2B) induces transcription of [this gene product] [TRRUST; PMID 19525977]
- KLF1 (Krueppel-like factor 1) induces transcription of [this gene product] [ExTRI, NTNU.Curated; PMID 20368355]
- KLF10 (Krueppel-like factor 10) induces transcription of [this gene product] [ARACNe-GTEx, TRRUST, DoRothEA confidence A; PMID 12173049]
- KLF16 (Krueppel-like factor 16) represses transcription of [this gene product] [TRRUST, DoRothEA confidence D; PMID 16172401]
- KLF2 (Krueppel-like factor 2) induces transcription of [this gene product] [ExTRI, TRRUST, DoRothEA confidence D; PMID 15361832]
- KLF7 (Krueppel-like factor 7) induces transcription of [this gene product] [ExTRI, SIGNOR; PMID 14729953]
- KLF9 (Krueppel-like factor 9) induces transcription of [this gene product] [ExTRI, GEREDB, NTNU.Curated; PMID 11953011]
- LCOR (Ligand-dependent corepressor) induces transcription of [this gene product] [TRRUST, DoRothEA confidence D; PMID 22277651]
- LEF1 (Lymphoid enhancer-binding factor 1) induces transcription of [this gene product] [Pavlidis2021; PMID 18202148]
- MAZ (Myc-associated zinc finger protein) induces transcription of [this gene product] [ExTRI, NTNU.Curated; PMID 15067082]
- MEIS1 (Homeobox protein Meis1) induces transcription of [this gene product] [ExTRI, NTNU.Curated; PMID 11040212]
- MEOX1 (Homeobox protein MOX-1) induces transcription of [this gene product] [ExTRI, NTNU.Curated; PMID 22206000]
- MLLT10 (Protein AF-10) represses transcription of [this gene product] [TRRUST; PMID 15851483]
- MLLT3 (Protein AF-9) represses transcription of [this gene product] [TRRUST; PMID 15851483]
- MUC1 (Mucin-1) induces transcription of [this gene product] [NTNU.Curated; PMID 15710329]
- MYB (Transcriptional activator Myb) represses transcription of [this gene product] [ExTRI, NTNU.Curated; PMID 8616838]
- MYCN (N-myc proto-oncogene protein) induces transcription of [this gene product] [TRRUST, DoRothEA confidence D; PMID 19885598]
- NCOA1 (Nuclear receptor coactivator 1) induces transcription of [this gene product] [TRRUST, DoRothEA confidence D; PMID 15286705]
- NELFCD (Negative elongation factor C/D) induces transcription of [this gene product] [TRRUST; PMID 20735431]
- NEUROD1 (Neurogenic differentiation factor 1) induces transcription of [this gene product] [ExTRI, NTNU.Curated; PMID 14752053]
- NFIA (Nuclear factor 1 A-type) represses transcription of [this gene product] [DoRothEA-A, PAZAR, TRRUST, DoRothEA confidence A; PMID 17130157]
- NFIB (Nuclear factor 1 B-type) induces transcription of [this gene product] [TRRUST, DoRothEA confidence D; PMID 17130157]
- NFIC (Nuclear factor 1 C-type) represses transcription of [this gene product] [ExTRI, NTNU.Curated; PMID 17130157]
- NFIX (Nuclear factor 1 X-type) represses transcription of [this gene product] [TRRUST, DoRothEA confidence D; PMID 17130157]
- NFKB1 (Nuclear factor NF-kappa-B p105 subunit) represses transcription of [this gene product] [TRRUST, DoRothEA confidence D; PMID 18954936]
- NFKB2 (Nuclear factor NF-kappa-B p100 subunit) represses transcription of [this gene product] [ExTRI, NTNU.Curated; PMID 16990795]
- NOTCH1+NOTCH2+RBPJ complex induces transcription of [this gene product] [SIGNOR; PMID 15866158]
- NOTCH1+NOTCH3+RBPJ complex induces transcription of [this gene product] [SIGNOR; PMID 15866158]
- NOTCH1+NOTCH4+RBPJ complex induces transcription of [this gene product] [SIGNOR; PMID 15866158]
- NOTCH1+RBPJ complex induces transcription of [this gene product] [SIGNOR; PMID 15866158]
- NPM1 (Nucleophosmin) induces transcription of [this gene product] [TRRUST; PMID 19221506]
- NR1I3 (Nuclear receptor subfamily 1 group I member 3) represses transcription of [this gene product] [ExTRI, NTNU.Curated; PMID 24769335]
- NR2C2 (Nuclear receptor subfamily 2 group C member 2) induces transcription of [this gene product] [ExTRI, NTNU.Curated; PMID 19859911]
- NR2F2 (COUP transcription factor 2) induces transcription of [this gene product] [ExTRI, GEREDB, NTNU.Curated; PMID 10772965]
- NR4A1 (Nuclear receptor subfamily 4immunitygroup A member 1) induces transcription of [this gene product] [ExTRI, HTRI, HTRIdb, NTNU.Curated, DoRothEA confidence D; PMID 19584258]
- PARP1 (Poly [ADP-ribose] polymerase 1) regulates transcription of [this gene product] [TRRUST; PMID 20711239]
- PAX5 (Paired box protein Pax-5) induces transcription of [this gene product] [TRRUST, DoRothEA confidence D; PMID 22105368]
- PAX6 (Paired box protein Pax-6) induces transcription of [this gene product] [Pavlidis2021; PMID 17157287]
- PBRM1 (Protein polybromo-1) induces transcription of [this gene product] [ExTRI, SIGNOR; PMID 18339845]
- PBX1 (Pre-B-cell leukemia transcription factor 1) induces transcription of [this gene product] [ExTRI, NTNU.Curated; PMID 11040212]
- POU2F1 (POU domain, class 2, transcription factor 1) induces transcription of [this gene product] [ExTRI, NTNU.Curated; PMID 19118657]
- PPARA (Peroxisome proliferator-activated receptor alpha) induces transcription of [this gene product] [ExTRI, NTNU.Curated; PMID 20466759]
- PPARGC1A (Peroxisome proliferator-activated receptor gamma coactivator 1-alpha) induces transcription of [this gene product] [NTNU.Curated; PMID 18071305]
- PTMA (Prothymosin alpha) regulates transcription of [this gene product] [TRRUST; PMID 16540664]
- REL (Proto-oncogene c-Rel) induces transcription of [this gene product] [TRRUST, DoRothEA confidence D; PMID 15566959]
- SATB1 (DNA-binding protein SATB1) represses transcription of [this gene product] [ExTRI, NTNU.Curated; PMID 24747435]
- SIRT2 (NAD-dependent protein deacetylase sirtuin-2) represses transcription of [this gene product] [TRRUST; PMID 14522900]
- SKIL (Ski-like protein) represses transcription of [this gene product] [ExTRI, NTNU.Curated; PMID 16966324]
- SMARCA4 (SWI/SNF-related matrix-associated actin-dependent regulator of chromatin subfamily A member 4) induces transcription of [this gene product] [TRRUST; PMID 14729964]
- SNAI1 (Zinc finger protein SNAI1) represses transcription of [this gene product] [ExTRI, NTNU.Curated; PMID 15555546]
- SOX17 (Transcription factor SOX-17) represses transcription of [this gene product] [ExTRI, NTNU.Curated; PMID 19479035]
- SOX4 (Transcription factor SOX-4) induces transcription of [this gene product] [ExTRI, NTNU.Curated; PMID 22231735]
- SOX6 (Transcription factor SOX-6) induces transcription of [this gene product] [TRRUST, DoRothEA confidence D; PMID 21084391]
- SP5 (Transcription factor Sp5) represses transcription of [this gene product] [ExTRI, NTNU.Curated; PMID 17090534]
- SPDEF (SAM pointed domain-containing Ets transcription factor) induces transcription of [this gene product] [ExTRI, GEREDB, NTNU.Curated; PMID 20139077]
- SREBF1 (Sterol regulatory element-binding protein 1) induces transcription of [this gene product] [ReMap, TFactS, DoRothEA confidence D; PMID 16199872]
- STAT6 (Signal transducer and activator of transcription 6) induces transcription of [this gene product] [ExTRI, NTNU.Curated; PMID 23184467]
- TAF4 (Transcription initiation factor TFIID subunit 4) induces transcription of [this gene product] [TRRUST; PMID 17996705]
- TAF5 (Transcription initiation factor TFIID subunit 5) induces transcription of [this gene product] [TRRUST; PMID 17996705]
- TBX1 (T-box transcription factor TBX1) represses transcription of [this gene product] [ExTRI, NTNU.Curated; PMID 20816801]
- TGIF1 (Homeobox protein TGIF1) represses transcription of [this gene product] [ExTRI, NTNU.Curated; PMID 18210215]
- THAP11 (THAP domain-containing protein 11) induces transcription of [this gene product] [ExTRI, NTNU.Curated; PMID 21400515]
- TSC22D3 (TSC22 domain family protein 3) represses transcription of [this gene product] [TRRUST; PMID 19814803]
- TWIST2 (Twist-related protein 2) represses transcription of [this gene product] [ExTRI, NTNU.Curated; PMID 18211587]
- VENTX (Homeobox protein VENTX) induces transcription of [this gene product] [ExTRI, NTNU.Curated; PMID 21325273]
- YBX1 (Y-box-binding protein 1) induces transcription of [this gene product] [ExTRI, NTNU.Curated; PMID 11175333]
- YY1 (Transcriptional repressor protein YY1) represses transcription of [this gene product] [ExTRI, GEREDB, NTNU.Curated; PMID 17556661]
- ZBTB2 (Zinc finger and BTB domain-containing protein 2) represses transcription of [this gene product] [GOA, TRRUST, DoRothEA confidence D; PMID 19380588]
- ZBTB5 (Zinc finger and BTB domain-containing protein 5) represses transcription of [this gene product] [ExTRI, GOA, TRRUST, DoRothEA confidence D; PMID 19491398]
- ZBTB7C (Zinc finger and BTB domain-containing protein 7C) represses transcription of [this gene product] [ExTRI, NTNU.Curated; PMID 22253232]
- ZBTB8A (Zinc finger and BTB domain-containing protein 8A) represses transcription of [this gene product] [NTNU.Curated; PMID 23329847]
- ZBTB8B (Zinc finger and BTB domain-containing protein 8B) represses transcription of [this gene product] [ExTRI, NTNU.Curated; PMID 23329847]
- ZIC1 (Zinc finger protein ZIC 1) induces transcription of [this gene product] [ExTRI, NTNU.Curated; PMID 22799764]
- ZNF300 (Zinc finger protein 300) represses transcription of [this gene product] [TRRUST, DoRothEA confidence D; PMID 21777376]
- ZNF350 (Zinc finger protein 350) induces transcription of [this gene product] [ExTRI, NTNU.Curated; PMID 17079232]
- ZNF76 (Zinc finger protein 76) represses transcription of [this gene product] [ExTRI, TRRUST, DoRothEA confidence D; PMID 15280358]
- Transcription factors without a cited paper, each regulates transcription of [this gene product]: FOXO4 [KEGG, TFe, DoRothEA confidence A]; FOXP1 [JASPAR, TFe, DoRothEA confidence A]; STAT4 [HOCOMOCO, JASPAR, KEGG, DoRothEA confidence C]
- hsa-miR-106b targets the mRNA of [this gene product] [miRDeathDB, miRTarBase, miRecords, ncRDeathDB; PMID 18328430, 18212054, 18676839, 19153141, 19422085, 20101223, 20190813, 20385818, 20709030, 21283765, 23803041, 26238857, 21953646, 22613985]
- hsa-miR-17-5p targets the mRNA of [this gene product] [miRDeathDB, miRTarBase, ncRDeathDB; PMID 18941111, 18212054, 18493594, 20190813, 20227518, 21283765, 23333058, 24989082, 26482648, 27774777, 34856073, 21953646, 23716467, 25130806]
- hsa-miR-93 targets the mRNA of [this gene product] [miRDeathDB, miRTarBase, miRecords, ncRDeathDB; PMID 18328430, 19153141, 20190813, 27185265, 28356951, 19422085]
- hsa-miR-106a targets the mRNA of [this gene product] [miRTarBase, miRecords, ncRDeathDB; PMID 18212054, 19782699, 20190813, 20385818, 25510666]
- hsa-miR-20;hsa-miR-20a targets the mRNA of [this gene product] [miRDeathDB, miRTarBase, ncRDeathDB; PMID 18941111, 20190813, 21283765, 23333058]
- hsa-miR-106b-3p targets the mRNA of [this gene product] [miRDeathDB, ncRDeathDB; PMID 18328430, 21953646, 22613985]
- hsa-miR-345 targets the mRNA of [this gene product] [miRTarBase, ncRDeathDB; PMID 20190813, 37052230, 23577194]
- hsa-miR-34a targets the mRNA of [this gene product] [ncRDeathDB; PMID 18677110, 18755897, 21177782]
- hsa-miR-34a* targets the mRNA of [this gene product] [ncRDeathDB; PMID 18677110, 18755897, 21177782]
- hsa-miR-17-3p;hsa-miR-17* targets the mRNA of [this gene product] [ncRDeathDB; PMID 21953646, 25130806]
- hsa-miR-208a-3p targets the mRNA of [this gene product] [miRTarBase; PMID 20190813, 26754670]
- hsa-miR-208b-3p targets the mRNA of [this gene product] [miRTarBase; PMID 20190813, 26044724]
- hsa-miR-20a-3p targets the mRNA of [this gene product] [miRDeathDB, ncRDeathDB; PMID 18941111, 23333058]
- hsa-miR-20b-5p targets the mRNA of [this gene product] [miRTarBase; PMID 18212054, 20190813]
- hsa-miR-21 targets the mRNA of [this gene product] [miRecords, ncRDeathDB; PMID 17991735, 19458054]
- hsa-miR-299-5p targets the mRNA of [this gene product] [miRTarBase; PMID 20190813, 27347210]
- hsa-miR-34c-3p targets the mRNA of [this gene product] [ncRDeathDB; PMID 18755897, 25683915]
- hsa-miR-34c-5p targets the mRNA of [this gene product] [ncRDeathDB; PMID 18755897, 25683915]
- hsa-miR-372-3p targets the mRNA of [this gene product] [miRTarBase; PMID 18212054, 20190813]
- hsa-miR-519a-3p targets the mRNA of [this gene product] [miRTarBase; PMID 22262409, 24752803]
- hsa-miR-519d-3p targets the mRNA of [this gene product] [miRTarBase, ncRDeathDB; PMID 20190813, 22262409]
- hsa-miR-96 targets the mRNA of [this gene product] [miRTarBase; PMID 19422085, 26582573]
- hsa-let-7a targets the mRNA of [this gene product] [miRTarBase; PMID 19818775]
- hsa-miR-106a-3p targets the mRNA of [this gene product] [ncRDeathDB; PMID 25510666]
- hsa-miR-10b* targets the mRNA of [this gene product] [miRDeathDB, ncRDeathDB; PMID 21471404]
- hsa-miR-10b-5p targets the mRNA of [this gene product] [miRDeathDB, miRTarBase, ncRDeathDB; PMID 21471404]
- hsa-miR-125a targets the mRNA of [this gene product] [miRTarBase; PMID 20190813]
- hsa-miR-125b targets the mRNA of [this gene product] [ncRDeathDB; PMID 23585871]
- hsa-miR-125b-1-3p targets the mRNA of [this gene product] [ncRDeathDB; PMID 23585871]
- hsa-miR-125b-2* targets the mRNA of [this gene product] [ncRDeathDB; PMID 23585871]
- hsa-miR-132 targets the mRNA of [this gene product] [miRTarBase; PMID 20190813]
- hsa-miR-145 targets the mRNA of [this gene product] [miRTarBase; PMID 26540468]
- hsa-miR-149* targets the mRNA of [this gene product] [miRTarBase; PMID 34798882]
- hsa-miR-15a-3p targets the mRNA of [this gene product] [miRTarBase; PMID 31831098]
- hsa-miR-15b-3p targets the mRNA of [this gene product] [miRTarBase; PMID 31831098]
- hsa-miR-16 targets the mRNA of [this gene product] [miRTarBase; PMID 31831098]
- hsa-miR-182* targets the mRNA of [this gene product] [ncRDeathDB; PMID 23936432]
- hsa-miR-182-5p targets the mRNA of [this gene product] [ncRDeathDB; PMID 23936432]
- hsa-miR-192* targets the mRNA of [this gene product] [ncRDeathDB; PMID 25566965]
- hsa-miR-192-5p targets the mRNA of [this gene product] [ncRDeathDB; PMID 25566965]
- hsa-miR-193a-5p targets the mRNA of [this gene product] [miRTarBase; PMID 33352502]
- hsa-miR-21* targets the mRNA of [this gene product] [ncRDeathDB; PMID 19458054]
- hsa-miR-22-3p targets the mRNA of [this gene product] [miRTarBase; PMID 23582783]
- hsa-miR-224* targets the mRNA of [this gene product] [ncRDeathDB; PMID 24921914]
- hsa-miR-224-5p targets the mRNA of [this gene product] [ncRDeathDB; PMID 24921914]
- hsa-miR-28-5p targets the mRNA of [this gene product] [miRTarBase; PMID 20190813]
- hsa-miR-298 targets the mRNA of [this gene product] [miRTarBase; PMID 20190813]
- hsa-miR-302a-3p targets the mRNA of [this gene product] [miRTarBase; PMID 20101223]
- hsa-miR-3189-3p targets the mRNA of [this gene product] [ncRDeathDB; PMID 25698447]
- hsa-miR-3189-5p targets the mRNA of [this gene product] [ncRDeathDB; PMID 25698447]
- hsa-miR-345-3p targets the mRNA of [this gene product] [ncRDeathDB; PMID 23577194]
- hsa-miR-34b-3p targets the mRNA of [this gene product] [ncRDeathDB; PMID 18755897]
- hsa-miR-34b;hsa-miR-34b* targets the mRNA of [this gene product] [ncRDeathDB; PMID 18755897]
- hsa-miR-363-3p targets the mRNA of [this gene product] [miRTarBase; PMID 20190813]
- hsa-miR-365b-3p targets the mRNA of [this gene product] [ncRDeathDB; PMID 23660406]
- hsa-miR-423 targets the mRNA of [this gene product] [miRTarBase; PMID 20190813]
- hsa-miR-449 targets the mRNA of [this gene product] [ncRDeathDB; PMID 21418558]
- hsa-miR-449b-3p targets the mRNA of [this gene product] [ncRDeathDB; PMID 21418558]
- hsa-miR-449b-5p targets the mRNA of [this gene product] [ncRDeathDB; PMID 21418558]
- hsa-miR-449c* targets the mRNA of [this gene product] [ncRDeathDB; PMID 21418558]
- hsa-miR-449c-5p targets the mRNA of [this gene product] [ncRDeathDB; PMID 21418558]
- hsa-miR-503 targets the mRNA of [this gene product] [miRTarBase; PMID 19956200]
- hsa-miR-512-5p targets the mRNA of [this gene product] [miRTarBase; PMID 26648284]
- hsa-miR-515-3p targets the mRNA of [this gene product] [miRTarBase; PMID 20190813]
- hsa-miR-519b-3p targets the mRNA of [this gene product] [miRTarBase; PMID 20190813]
- hsa-miR-519c targets the mRNA of [this gene product] [miRTarBase; PMID 22262409]
- hsa-miR-519d-5p targets the mRNA of [this gene product] [ncRDeathDB; PMID 22262409]
- hsa-miR-519e targets the mRNA of [this gene product] [miRTarBase; PMID 20190813]
- hsa-miR-520a targets the mRNA of [this gene product] [miRTarBase; PMID 20190813]
- hsa-miR-520h targets the mRNA of [this gene product] [miRTarBase; PMID 20190813]
- hsa-miR-572 targets the mRNA of [this gene product] [miRTarBase; PMID 20190813]
- hsa-miR-639 targets the mRNA of [this gene product] [miRTarBase; PMID 20190813]
- hsa-miR-654-3p targets the mRNA of [this gene product] [miRTarBase; PMID 20190813]
- hsa-miR-657 targets the mRNA of [this gene product] [miRTarBase; PMID 20190813]
- hsa-miR-663a targets the mRNA of [this gene product] [miRTarBase; PMID 27105517]
- hsa-miR-93-3p targets the mRNA of [this gene product] [miRDeathDB, ncRDeathDB; PMID 18328430]
- Small molecules without a cited paper, each acts on [this gene product]: 13342, 20279, 3385, 3397, 36314, 460612, 5352062, 60838, 6918992, 9935639 [CancerDrugsDB]
- HOTAIR acts on [this gene product] [ncRDeathDB; PMID 24155936, 25547435]
- GAS5 acts on [this gene product] [ncRDeathDB; PMID 24884417]
- TINCR acts on [this gene product] [ncRDeathDB; PMID 25728677]
- mdm2-as acts on [this gene product] [ncRDeathDB; PMID 19010821]
- Phosphorylation at Thr55 by MELK [PhosphoSite, REACH; PMID 31097688]
- Phosphorylation at Thr57 by GSK3B [BEL-Large-Corpus, HPRD, KEA, PhosphoSite, REACH, phosphoELM; PMID 11779850, 12058028, 15212693, 19440234, 20519948]; MAPK1 [HPRD, PhosphoSite, REACH, SIGNOR, phosphoELM; PMID 19364816, 20519948, 28368408]; MAPK8 [HPRD, KEA, PhosphoSite, SIGNOR, phosphoELM; PMID 12058028, 11779850]; MAPK9 [HPRD, PhosphoSite, REACH, phosphoELM; PMID 28368408]; MAPK14 [HPRD, PhosphoSite, phosphoELM]; MAPK3 [HPRD, PhosphoSite, phosphoELM]; GSK3A [PhosphoSite]; MAPK10 [HPRD, PhosphoSite, phosphoELM]; MAPK6 [HPRD, PhosphoSite, phosphoELM]; MAPK4 [HPRD, PhosphoSite, phosphoELM]; MAPK7 [HPRD, PhosphoSite, phosphoELM]; MAPK15 [HPRD, PhosphoSite, phosphoELM]; NLK [HPRD, PhosphoSite, phosphoELM]
- Phosphorylation at Thr80 by STK11 [PhosphoSite, REACH, RLIMS-P, SIGNOR, Sparser; PMID 25329316]
- Phosphorylation at Ser98 by MAP3K5 [KEA, PhosphoSite, REACH, RLIMS-P, SIGNOR, Sparser, phosphoELM; PMID 17325029]; MAPK8 [PhosphoSite, REACH, Sparser; PMID 17325029]; MAPK1 [PhosphoSite]; MAPK14 [PhosphoSite]; MAPK3 [PhosphoSite]; CDK4 [PhosphoSite]; MAPK9 [PhosphoSite]; MAPK10 [PhosphoSite]
- Cleavage at Asp112 by CASP3 [HPRD; PMID 10022118, 9660939, 9799125]
- Phosphorylation at Ser114 by GSK3B [KEA, PhosphoSite, REACH, RLIMS-P, SIGNOR, Sparser, phosphoELM; PMID 17283049, 20519948, 22154077, 28916781]
- Phosphorylation at Ser130 by CDK2 [BEL-Large-Corpus, HPRD, KEA, PhosphoSite, REACH, RLIMS-P, SIGNOR, Sparser, phosphoELM; PMID 12058028, 12730199, 16964243, 15212693, 15964852, 19440234, 20100570, 20519948, 23737759, 25463440, 29899857, 31575057, 33166394]; MAPK8 [BEL-Large-Corpus, HPRD, KEA, PhosphoSite, REACH, RLIMS-P, SIGNOR, phosphoELM; PMID 12058028, 16964243, 18669648, 19664994, 12730199, 20519948]; CDK6 [HPRD, PhosphoSite, REACH, SIGNOR, Sparser, phosphoELM; PMID 16508017, 19440234, 22375140, 25121590]; MAPK1 [HPRD, PhosphoSite, REACH, SIGNOR, phosphoELM; PMID 19364816, 20519948, 28368408]; CDK4 [PhosphoSite, REACH; PMID 23737759, 28368408]; MAPK14 [BEL-Large-Corpus, HPRD, PhosphoSite, RLIMS-P, SIGNOR, phosphoELM; PMID 12058028]; MAPK3 [HPRD, PhosphoSite, REACH, phosphoELM; PMID 28368408]; CDK1 [PhosphoSite, REACH, RLIMS-P; PMID 27384476]; MAPK9 [HPRD, PhosphoSite, REACH, phosphoELM; PMID 28368408]; MAPK10 [HPRD, PhosphoSite, phosphoELM]; MAPK6 [HPRD, PhosphoSite, phosphoELM]; MAPK4 [HPRD, PhosphoSite, phosphoELM]; MAPK7 [HPRD, PhosphoSite, phosphoELM]; MAPK15 [HPRD, PhosphoSite, phosphoELM]; NLK [HPRD, PhosphoSite, phosphoELM]
- Phosphorylation at Thr145 by PIM1 [HPRD, KEA, PhosphoSite, REACH, RLIMS-P, SIGNOR, Sparser, phosphoELM; PMID 12431783, 11756412, 15001356, 17855660, 20307683, 20647331, 25121590, 25749412, 29467592]; AKT1 [HPRD, KEA, NCI-PID, PhosphoSite, REACH, RLIMS-P, Reactome, SIGNOR, Sparser, phosphoELM; PMID 11756412, 12431783, 15001356, 11231573, 16982699, 19440234, 24848107, 28358423]; DAPK3 [HPRD, KEA, PhosphoSite, RLIMS-P, SIGNOR, Sparser, phosphoELM; PMID 15001356, 11756412, 12431783, 17855660]; PRKCA [HPRD, PhosphoNetworks, PhosphoSite, phosphoELM; PMID 15001356]; CHEK1 [RLIMS-P, SIGNOR, Sparser; PMID 25486478]; PIM2 [HPRD, PhosphoSite, REACH, RLIMS-P, SIGNOR, Sparser, phosphoELM; PMID 20307683]; PDK1 [HPRD, PhosphoSite, phosphoELM]
- Phosphorylation at Ser146 by AKT1 [HPRD, KEA, PhosphoSite, REACH, SIGNOR, Sparser, phosphoELM; PMID 11756412, 10753973, 19440234, 24848107, 31575057]; PIM1 [HPRD, PhosphoSite, REACH, SIGNOR, Sparser, phosphoELM; PMID 20307683, 20647331, 31575057, 17855660]; PRKCA [HPRD, KEA, PhosphoSite, phosphoELM; PMID 10753973, 11756412, 17855660]; LATS2 [PhosphoSite, REACH, RLIMS-P, SIGNOR, Sparser; PMID 23886938]; PLCG2 [SIGNOR; PMID 31575057]; CHEK1 [SIGNOR, Sparser; PMID 25486478]; STK38 [SIGNOR; PMID 21262772]; PLCG1 [SIGNOR; PMID 31575057]; NUAK1 [PhosphoSite, REACH, Sparser; PMID 25329316]; PDK1 [HPRD, PhosphoSite, REACH, phosphoELM; PMID 20100570]; PIM2 [HPRD, PhosphoSite, phosphoELM]
- Cleavage at Asp149 by CASP3 [HPRD; PMID 9799125]
- Phosphorylation at Ser153 by DYRK1B [KEA, PhosphoSite, REACH, SIGNOR, Sparser, phosphoELM; PMID 15851482, 29568347]; PRKCA [PhosphoNetworks, PhosphoSite, SIGNOR, phosphoELM; PMID 16055744]
- Binding partners, no direction known: CCDC85B [HPRD, SPIKE; PMID 16189514]; CCNB2 [HINT, HPRD, Lit-BM-17, SPIKE; PMID 33961781, 15232106, 17145710]; CDC45 [HPRD, Lit-BM-17, SPIKE; PMID 15232106, 25241761, 16189514]; CDC5L [HPRD, Lit-BM-17, SPIKE; PMID 15232106, 16189514]; CDC6 [HPRD, Lit-BM-17, SPIKE; PMID 15232106, 25241761, 17145710]; CDK14 [HINT, HPRD, IntAct, Lit-BM-17, SPIKE; PMID 17517622, 33961781, 23602568, 26186194]; [this gene product] [HINT, HPRD, NetPath; PMID 19388052, 26688547, 8861913, 15232106, 7777546]; CDKN2D [SPIKE; PMID 17287518]; CEBPA [HPRD, Lit-BM-17; PMID 9372966]; CIZ1 [HPRD, Lit-BM-17; PMID 10529385]; CREB3 [KEGG]; CREBBP [HINT, Lit-BM-17; PMID 10764767, 33961781, 15743834, 25241761]; CSNK2B [HPRD, SPIKE; PMID 10679299, 16713569]; EPHB2 [KEGG]; ESR1 [HINT, HPRD; PMID 15743834, 17911387]; FOXO6 [KEGG]; GADD45A [HINT, HPRD, SPIKE; PMID 10912791, 15644315, 16772293, 7478594, 16189514]; GADD45G [HINT, HPRD, Lit-BM-17, SPIKE; PMID 10455148, 11022036, 16189514]; GET4 [HPRD, SPIKE; PMID 16169070]; GMNN [HPRD, Lit-BM-17, SPIKE; PMID 15232106, 16189514]; HDAC11 [HPRD, SPIKE; PMID 16169070]; HEY1 [KEGG]; KRT31 [HuRI, IntAct; PMID 25416956, 32296183]; MAPK1 [KEGG]; MCM10 [HPRD, Lit-BM-17, SPIKE; PMID 15232106, 16189514]; NMRK2 [HPRD, SPIKE; PMID 16169070]; PARP1 [HINT, HPRD; PMID 12930846, 20303835]; POLD2 [HPRD, SPIKE; PMID 12522211, 16189514]; PSMA3 [HINT, HPRD, SPIKE; PMID 11350925, 20086099, 20308078, 36291102, 16713569]; RAB1A [HPRD, SPIKE; PMID 16169070]
- Binding partners, no direction known: RABGAP1L [KEGG]; RABGAP1L [KEGG]; RACK1 [HPRD, SPIKE; PMID 16169070]; SET [BioGRID, HINT, HPRD, InnateDB, SPIKE; PMID 12407107, 16474839, 16189514]; SIPA1 [InnateDB, Lit-BM-17; PMID 21988832]; SLC25A11 [HPRD, SPIKE; PMID 16169070]; TEX11 [HINT, HPRD, IntAct, SPIKE; PMID 30217970, 16189514, 25416956, 16713569]; TK1 [HPRD, SPIKE; PMID 11389691, 16189514]; TRIM54 [HuRI, IntAct; PMID 25416956, 32296183]; TTLL5 [HPRD, SPIKE; PMID 16169070]

Intercellular roles and location: intracellular
SIGNOR pathways: Acute Myeloid Leukemia; Cell cycle: G1/S phase transition; Cell cycle: G2/M phase transition; Rhabdomyosarcoma
NetPath pathways: Fibroblast growth factor-1 (FGF1); Gastrin; Transforming growth factor beta (TGF-beta) receptor
SignaLink pathways: T-cell receptor

Target: CDKN1A (part 3 of 3)
Identifier: P38936
Protein name: Cyclin-dependent kinase inhibitor 1